Pathway figure: Gene regulation by noncoding RNAs
Paper: Gene regulation by noncoding RNAs. Veena S. Patil, et al. Crit Rev Biochem Mol Biol. ;49(1):16-32. PMC4721600, F3

Caption: An unknown primary processing event generates antisense piRNAs from the piRNA loci and/or from active transposons. Antisense piRNAs associate with Aub or Piwi, which cleave and process the target mRNA to generate sense piRNAs. Sense piRNAs associate with Ago3, which then binds the antisense transcripts. This form of repetitive binding and cleavage creates an amplification loop that maintains a constant level of sense and antisense piRNAs. The flamenco-derived piRNAs, on the other hand, are generated by an unknown primary processing pathway that does not involve an amplification cycle. Flamenco piRNAs appear to be restricted to somatic follicle cells and are associated with Piwi.
